A KEGG ortholog group

Functional classification:
- KEGG Orthology (KO) > Not Included in Pathway or Brite > Unclassified: genetic information processing > Viral proteins

Name of this ortholog: Hoswirudivirus putative coat protein
KEGG ortholog K27048
